# Profluthrin (JAN)
KEGG drug D10197

[Properties]
  Formula: C17H18F4O2
  Exact mass: 330.1243
  Mol weight: 330.32

[Efficacy]
  Insecticide

[Comment]
  Pyrethroid (pyrethrin derivative)

[Cross-references]
  CAS: 223419-20-3
  PubChem: 163312230
